Curated chemical-gene interactions, Comparative Toxicogenomics Database
Organism: Mus musculus

The compound results in increased expression of mRNA:
- Fabp4 (PMID 12554792)

Interactions in context:
- the compound promotes the reaction [Dietary Fats results in decreased expression of ACSL1 mRNA] (PMID 12554792)
- the compound inhibits the reaction [Dietary Fats results in decreased expression of ADIPOQ mRNA] (PMID 12554792)
- the compound inhibits the reaction [Rosiglitazone results in increased expression of FABP4 mRNA] (PMID 12554792)
- the compound inhibits the reaction [Dietary Fats results in increased expression of INS protein] (PMID 12554792)
- the compound inhibits the reaction [Dietary Fats results in increased expression of LEP mRNA] (PMID 12554792)
- the compound inhibits the reaction [Dietary Fats results in increased expression of LEP protein] (PMID 12554792)
- the compound promotes the reaction [Dietary Fats results in decreased expression of LPL mRNA] (PMID 12554792)
- the compound inhibits the reaction [Dietary Fats results in increased expression of TNF mRNA] (PMID 12554792)

Effects on cell and tissue processes:
- the compound promotes the reaction [[[1-Methyl-3-isobutylxanthine co-treated with INS1 protein] affects cellular lipid metabolic process] which results in increased abundance of Lipids], in 3T3-L1 Cells (PMID 34323617)
- the compound promotes the reaction [[[Dexamethasone co-treated with 1-Methyl-3-isobutylxanthine co-treated with INS1 protein] affects cellular lipid metabolic process] which results in increased abundance of Lipids], in Skull, Bone Marrow, Stromal Cells, Cell Line (PMID 34323617)

Compound: 5-chloro-1-(4-chlorobenzyl)-3-(phenylthio)indole-2-carboxylic acid (MeSH C479635)
